ZNF847P (Homo sapiens): relations recorded in Comparative Toxicogenomics Database

ZNF847P is affected by 8-Br-cAMP [PMID 22079614].